Fe-Mo cofactor biosynthesis in Rhizobium leguminosarum

Class: Cofactor biosynthesis

Member: FeMo cofactor biosynthesis protein FixZ, gene fixZ, UniProt P07748, EC 4.-.-.-
  Cofactors: [4Fe-4S] cluster
  Function: Involved in the biosynthesis of the iron-molybdenum cofactor (FeMo-co or M-cluster) found in the dinitrogenase enzyme of the nitrogenase complex in nitrogen-fixing microorganisms. Catalyzes the crucial step of radical SAM-dependent carbide insertion that occurs concomitant with the insertion of a 9th sulfur and the rearrangement/coupling of two [4Fe-4S] clusters into a [8Fe-9S-C] cluster, the precursor to the M-cluster.
  Evidence for the pathway: by similarity
Member: FeMo cofactor biosynthesis protein NifB, gene nifB, UniProt P09825, EC 4.-.-.-
  Cofactors: [4Fe-4S] cluster
  Function: Involved in the biosynthesis of the iron-molybdenum cofactor (FeMo-co or M-cluster) found in the dinitrogenase enzyme of the nitrogenase complex in nitrogen-fixing microorganisms. NifB catalyzes the crucial step of radical SAM-dependent carbide insertion that occurs concomitant with the insertion of a 9th sulfur and the rearrangement/coupling of two [4Fe-4S] clusters into a [8Fe-9S-C] cluster, the precursor to the M-cluster.
  Evidence for the pathway: by similarity
